Pathway figure: Hippo pathway in heart development and homeostasis
Paper: Combining Nanomaterials and Developmental Pathways to Design New Treatments for Cardiac Regeneration: The Pulsing Heart of Advanced Therapies. Marco Cassani, et al. Front Bioeng Biotechnol. 2020;8:323. PMC7193099, F2
Automatic matches of the figure's words to Homo sapiens gene names (unchecked): MST1, SAV1, TAOK1, LATS1, LATS2
Automatic matches of the figure's words to Mus musculus gene names (unchecked): Mst1, Sav1, Taok1, Lats1, Lats2

Caption: The role of Hippo pathway in heart development and homeostasis. (A) When Hippo pathway is on, the mammalian MST1/2 (STE20-like protein kinase 1/2) and SAV1 (protein salvador homolog 1) complex activates LATS1/2 (large tumor suppressor homolog 1/2) that phosphorylates, in association with MOB1 (MOB kinase activator 1), YAP (Yes-associated protein 1) and TAZ (WW domain-containing transcription regulator protein 1), thus promoting their degradation. Conversely, when Hippo signaling is off, YAP and TAZ shuttle into the nucleus where they bind TEADs (TEA domain transcription factor family members) and regulate the transcription of genes involved in cell proliferation, survival and migration (). By regulating the activity of YAP and consequently the proliferation of prenatal cardiomyocytes, Hippo pathway regulates heart size during development. YAP inhibitory kinase TAOK1 (TAO kinase 1) and E3 ubiquitin ligase β-TrCP (β-transducin repeats-containing protein) are involved in YAP degradation. Their silencing has been reported to increase YAP activity in cardiomyocytes (). (B) Increased YAP activity has been associated with several pro-regenerative effects in developed heart to prevent cardiac diseases or promoting restoration after MI, as indicated in the table ().
